Caption: Structure and biosynthetic pathway for MSH. M. tuberculosis genes encoding MshB (Rv1170; GlcNAc-Ins deacetylase) (), MshC (Rv2130c; ATP-dependent l-Cys:GlcN-Ins ligase) (), and MshD (Rv0819; acetyltransferase, mycothiol synthase) () have been identified.
Paper: The Glycosyltransferase Gene Encoding the Enzyme Catalyzing the First Step of Mycothiol Biosynthesis (mshA). Gerald L. Newton, et al. J Bacteriol. 2003 Jun;185(11):3476-3479. PMC155378, F1
Pathway figure: Structure and biosynthetic pathway for MSH
